A KEGG ortholog group

Functional classification:
KEGG Orthology (KO) > Brite Hierarchies > Protein families: genetic information processing > Chromosome and associated proteins
Chromosome and associated proteins > Eukaryotic type > Centromeric chromatin formation proteins > Other centromeric chromatin formation proteins > Shugoshin

The ortholog described above: shugoshin-like 2
KEGG ortholog K11581
Symbol: SGOL2

Genes in model organisms:
Homo sapiens (human): SGO2
Mus musculus (house mouse): Sgo2b, Sgo2a
Rattus norvegicus (rat): Sgo2
Danio rerio (zebrafish): sgo2

References:
Huang H et al. Tripin/hSgo2 recruits MCAK to the inner centromere to correct defective kinetochore attachments. J Cell Biol 177:413-24 (2007) doi:10.1083/jcb.200701122
